Organism: Clostridium novyi (strain NT)

Sub-pathway: (S)-tetrahydrodipicolinate from L-aspartate
Step 3 of 4: 4-hydroxy-tetrahydrodipicolinate synthase, gene dapA (NT01CX_1746), UniProt A0PZM3, EC 4.3.3.7
  L-aspartate 4-semialdehyde + pyruvate = (2S,4S)-4-hydroxy-2,3,4,5-tetrahydrodipicolinate + H2O + H(+) [RHEA:34171]
  Location: Cytoplasm
  Evidence for the pathway: by sequence model
Step 4 of 4: 4-hydroxy-tetrahydrodipicolinate reductase, gene dapB (NT01CX_1745), UniProt A0PZM2, EC 1.17.1.8
  (S)-2,3,4,5-tetrahydrodipicolinate + NAD(+) + H2O = (2S,4S)-4-hydroxy-2,3,4,5-tetrahydrodipicolinate + NADH + H(+) [RHEA:35323]
  (S)-2,3,4,5-tetrahydrodipicolinate + NADP(+) + H2O = (2S,4S)-4-hydroxy-2,3,4,5-tetrahydrodipicolinate + NADPH + H(+) [RHEA:35331]
  Location: Cytoplasm
  Evidence for the pathway: by sequence model

Sub-pathway: LL-2,6-diaminopimelate from (S)-tetrahydrodipicolinate (acetylase route)
Step 1 of 3: 2,3,4,5-tetrahydropyridine-2,6-dicarboxylate N-acetyltransferase, gene dapH (NT01CX_1738), UniProt A0PZL5, EC 2.3.1.89
  (S)-2,3,4,5-tetrahydrodipicolinate + acetyl-CoA + H2O = L-2-acetamido-6-oxoheptanedioate + CoA [RHEA:13085]
  Evidence for the pathway: by sequence model

Pathway: L-lysine biosynthesis via DAP pathway (amino-acid biosynthesis) in Clostridium novyi (strain NT).
